Lima1 (MGI:MGI:1920992)
Organism: Mus musculus
Type: Gene Ontology causal activity model

Annotated activities:
- Lima1 has protein binding; input Dnm1; occurs in retina [physical interaction: PMID 23746204]
Other statements:
- Lima1 (located in actin cytoskeleton) [direct assay: PMID 11179679]